MNXR200058: reaction in the MetaNetX namespace

Reaction: thromboxane A1 + H(+) + H2O = thromboxane B1
Mass and charge balanced.
Compounds:
- thromboxane A1 (MNXM1559882; metacycM:CPD-26000), C20H33O5, charge -1, SMILES CCCCC[C@H](O)/C=C/[C@H]1O[C@H]2C[C@H](O2)[C@@H]1CCCCCCC(=O)[O-]
- H(+) (MNXM1; mnx:PROTON), H, charge 1, SMILES [H+]
- H2O (WATER; mnx:WATER), H2O, charge 0, SMILES [H]O[H]
- thromboxane B1 (MNXM88350; chebi:73994), C20H36O6, charge 0, SMILES CCCCC[C@H](O)/C=C/[C@H]1OC(O)C[C@H](O)[C@@H]1CCCCCCC(=O)O

The same reaction in each source database:
- MetaCyc RXN-23458: thromboxane A1 + H2O => thromboxane B1
